Type: synthetic organic, approved drug

Targets:
- D2 receptor [DRD2] (agonist; pKi 8.1; human; PMID 9057850)
- D3 receptor [DRD3] (agonist; pKi 7.7; human; PMID 9057850)

Ligand: ropinirole